A biochemical reaction

## Equation
3'-Phosphoadenylyl sulfate + alpha-D-Glucosyl-1,6-alpha-D-glucosyl-1,6-alpha-D-glucosyl-1,3-1-O-alkyl-2-O-acylglycerol <=> Adenosine 3',5'-bisphosphate + 6-Sulfo-alpha-D-glucosyl-1,6-alpha-D-glucosyl-1,6-alpha-D-glucosyl-1,3-1-O-alkyl-2-O-acylglycerol

## Compounds
3'-Phosphoadenylyl sulfate (C00053, C10H15N5O13P2S)
Adenosine 3',5'-bisphosphate (C00054, C10H15N5O10P2)
alpha-D-Glucosyl-1,6-alpha-D-glucosyl-1,6-alpha-D-glucosyl-1,3-1-O-alkyl-2-O-acylglycerol (C04909, C22H36O19R2)
6-Sulfo-alpha-D-glucosyl-1,6-alpha-D-glucosyl-1,6-alpha-D-glucosyl-1,3-1-O-alkyl-2-O-acylglycerol (C04920, C22H36O22SR2)

## Substrate-product pairs
3'-Phosphoadenylyl sulfate / Adenosine 3',5'-bisphosphate (RC00007)
alpha-D-Glucosyl-1,6-alpha-D-glucosyl-1,6-alpha-D-glucosyl-1,3-1-O-alkyl-2-O-acylglycerol / 6-Sulfo-alpha-D-glucosyl-1,6-alpha-D-glucosyl-1,6-alpha-D-glucosyl-1,3-1-O-alkyl-2-O-acylglycerol (RC00134)

This reaction is 3'-phosphoadenylylsulfate:triglucosyl-1-O-alkyl-2-O-acylglycerol 6-sulfotransferase.
KEGG reaction R04643

## Enzymes
triglucosylalkylacylglycerol sulfotransferase (EC 2.8.2.19)

## Cross-references
RHEA: 13276
